Compound: Orizabin
KEGG compound C09521

## Properties
* Formula: C19H26O7
* Exact mass: 366.1679
* Mol weight: 366.40

## Classification
* Phytochemical compounds > Terpenoids > Sesquiterpenoids (C15) > Germacrenes

## Cross-references
* CAS: 34367-14-1
* PubChem: 11712
* ChEBI: 7783
* KNApSAcK: C00003342
* J-GLOBAL: J18.374A
